Pathway figure: Two possible mechanisms by which myofibroblasts acquire anoikis resistance via integrin receptors for laminin-332 during tissue remodeling
Paper: Invasive breast cancer induces laminin-332 upregulation and integrin β4 neoexpression in myofibroblasts to confer an anoikis-resistant phenotype during tissue remodeling. Baek Gil Kim, et al. Breast Cancer Res. 2012;14(3):R88-R88. PMC3446351, F7

Caption: Two possible mechanisms by which myofibroblasts acquire anoikis resistance via integrin receptors for laminin-332 during tissue remodeling. Direct and indirect interactions may occur between invasive tumor cells and myofibroblasts in the interface zone of invasive ductal carcinoma. Myofibroblasts within the interface zone could be stimulated to express laminin-332 by diffusible factors from invasive breast cancer cells. Binding of laminin-332 to integrin α3β1 on the myofibroblasts turns on a cell-survival signaling pathway mediated by Akt phosphorylation. In this case, myofibroblasts may simultaneously use synoikis to overcome anoikis. In addition, in the border between the tumor zone and the interface zone, invasive breast cancer cells can directly interact with myofibroblasts, leading to integrin β4 neoexpression. Once integrin β4 is induced, myofibroblasts use both integrin α3β1 and α6β4 as receptors for laminin-332, and become resistant to anoikis via Akt phosphorylation (laminin-332 dependent) and Rac1 activation (laminin-332 independent). Moreover, integrin β4 neoexpression may inhibit myofibroblast aggregation through downregulation of β-catenin.
